Rapgef1 (MGI:MGI:104580)
GO-CAM causal activity model. Organism: Mus musculus.

Annotated activities:
- Rapgef1 has guanyl-nucleotide exchange factor activity [direct assay: PMID 12671687]
- Rapgef1 acts causally upstream of or within cell-cell adhesion [mutant phenotype: PMID 12466202]
- Rapgef1 acts causally upstream of or within blood vessel development [mutant phenotype: PMID 12466202]
- Rapgef1 acts causally upstream of or within negative regulation of neural precursor cell proliferation [mutant phenotype: PMID 16858399]
- Rapgef1 acts causally upstream of or within negative regulation of Ras protein signal transduction [mutant phenotype: PMID 16858399]
- Rapgef1 acts causally upstream of or within negative regulation of canonical Wnt signaling pathway [genetic interaction: PMID 16858399]
- Rapgef1 acts causally upstream of or within activation of GTPase activity [genetic interaction: PMID 25621495]
- Rapgef1 acts causally upstream of or within negative regulation of ERK1 and ERK2 cascade [genetic interaction: PMID 16858399]
- Rapgef1 acts causally upstream of or within platelet-derived growth factor receptor signaling pathway [mutant phenotype: PMID 12466202]
- Rapgef1 acts causally upstream of or within negative regulation of phosphatidylinositol 3-kinase/protein kinase B signal transduction [genetic interaction: PMID 16858399]
- Rapgef1 has protein binding; input Crkl [physical interaction: PMID 12671687]
Other statements:
- Rapgef1 (located in cytoplasm) [direct assay: PMID 33139841]
- Rapgef1 (located in nucleus) [direct assay: PMID 33139841]